kanamycin biosynthesis

Source: MetaCyc pathway diagram

Processes:
1. D-glucopyranose 6-phosphate => 2-deoxy-L-scyllo-inosose + phosphate
   catalysed by: BtrC; KanC; NeoC
2. 2-deoxy-L-scyllo-inosose + gln => 2-oxoglutaramate + 2-deoxy-scyllo-inosamine
   catalysed by: BtrR; KanB; NeoB
3. NAD(P)+ + 2-deoxy-scyllo-inosamine => NAD(P)H + H+ + 3-amino-2,3-dideoxy-scyllo-inosose
   catalysed by: KanE; NeoA
4. gln + 3-amino-2,3-dideoxy-scyllo-inosose => 2-deoxystreptamine + 2-oxoglutaramate
   catalysed by: KanB; BtrR; NeoB
5. UDP-N-acetyl-α-D-glucosamine + 2-deoxystreptamine => UDP + 2'-N-acetylparomamine + H+
   catalysed by: KanF; BtrM; NeoD
6. H2O + 2'-N-acetylparomamine => paromamine + acetate
   catalysed by: NeoL; KanN; BtrD
7. O2 + paromamine => 6'-dehydroparomamine + hydrogen peroxide
   catalysed by: BtrQ; NeoG; TacB; KanI
8. glu + 6'-dehydroparomamine => 2-oxoglutarate + neamine
   catalysed by: KacL; BtrB; NeoN
9. neamine + UDP-α-D-kanosamine => kanamycin B + H+ + UDP
   catalysed by: KanE
10. 2-deoxystreptamine + UDP-α-D-glucose => UDP + 2'-deamino-2'-hydroxyparomamine + H+
   catalysed by: KanF
11. 2'-deamino-2'-hydroxyparomamine + O2 => 2'-deamino-2'-hydroxy-6'-dehydroparomamine + hydrogen peroxide
   catalysed by: KanI
12. 2'-deamino-2'-hydroxy-6'-dehydroparomamine + glu => 2'-deamino-2'-hydroxyneamine + 2-oxoglutarate
   catalysed by: KacL
13. kanamycin B + 2-oxoglutarate + O2 => ammonium + succinate + 2'-dehydrokanamycin A + CO2
   catalysed by: KanJ
14. H+ + NADPH + 2'-dehydrokanamycin A => kanamycin A + NADP+
15. neamine + UDP-α-D-glucose => 3''-deamino-3''-hydroxykanamycin B + UDP + H+
   catalysed by: KanE
16. 2'-deamino-2'-hydroxyneamine + UDP-α-D-glucose => H+ + UDP + kanamycin D
   catalysed by: KanE
17. 2'-deamino-2'-hydroxyneamine + UDP-α-D-kanosamine => kanamycin A + H+ + UDP
   catalysed by: KanE
18. UDP-α-D-kanosamine + paromamine => kanamycin C + H+ + UDP
   catalysed by: KanE
19. 2'-deamino-2'-hydroxyparomamine + UDP-α-D-kanosamine => UDP + kanamycin X + H+
   catalysed by: KanE

Identifier: PWY-7000
